2-phenylacetamide
Azumapecten farreri, Comparative Toxicogenomics Database, MeSH C005293

Effects on cell and tissue processes:
- [sodium arsenate affects hydrocarbon metabolic process] which results in increased abundance of 2-phenylacetamide, in Gills (PMID 36459772)
